FADD
Organism: Homo sapiens
Protein name: FAS-associated death domain protein

Ligands in cell-cell communication lists:
CASP8 (Caspase-8): listed by Cellinker (via LIANA)